MNXR205285: reaction in the MetaNetX namespace

Reaction: superoxide + (4Z,7Z,10Z,13Z,16Z,19Z)-docosahexaenoate = 7-peroxy-docosahexaenoate
Not balanced or not checked.
Compounds:
- superoxide (MNXM1107906; chebi:18421), O2, charge -1, SMILES [O][O-]
- (4Z,7Z,10Z,13Z,16Z,19Z)-docosahexaenoate (MNXM7161; chebi:77016), C22H31O2, charge -1, SMILES CC/C=C\C/C=C\C/C=C\C/C=C\C/C=C\C/C=C\CCC(=O)[O-]
- 7-peroxy-docosahexaenoate (MNXM164389; biggM:CE6426), C22H31O4, charge -1, SMILES CC/C=C/C/C=C/CC/C=C/C=C/C/C=C(/C/C=C/CCC(=O)[O-])OO

The same reaction in each source database:
- VMH HMR_1403: h + 7-peroxy-docosahexaenoate => superoxide + cervonic acid, C22:6 n-3
